AMP biosynthesis via salvage pathway in Dehalococcoides mccartyi (strain CBDB1)

Class: Purine metabolism

Sub-pathway: AMP from ADP
Step 1 of 1: Adenylate kinase, gene adk (cbdbA459), UniProt Q3ZZQ3, EC 2.7.4.3
  AMP + ATP = 2 ADP [RHEA:12973]
  Location: Cytoplasm
  Evidence for the pathway: by sequence model
